Organism: Escherichia coli K-12 MG1655
EC: 2.7.1.71
Location: Cytoplasm
General function: Involved in shikimate kinase activity
Specific function: Catalyzes the specific phosphorylation of the 3-hydroxyl group of shikimic acid using ATP as a cosubstrate

Pathways:
Metabolic pathways (eco01100); Phenylalanine, tyrosine and tryptophan biosynthesis (ec00400)

Reactions:
Shikimic acid + Adenosine triphosphate => Adenosine diphosphate + Hydrogen ion + shikimate 3-phosphate + ADP + Shikimate 3-phosphate

Metabolites:
Adenosine triphosphate; ADP; Hydrogen ion; Shikimate 3-phosphate; Shikimic acid

Gene Ontology:
Function: adenyl nucleotide binding; adenyl ribonucleotide binding; ATP binding; binding; catalytic activity; kinase activity; nucleoside binding; purine nucleoside binding; shikimate kinase activity; transferase activity; transferase activity, transferring phosphorus-containing groups

References:
PMID 9278503, PMID 3001025, PMID 3001024, PMID 3001029, PMID 16738553, PMID 1530846, PMID 7961453, PMID 3026317

Protein: Shikimate kinase 2 (aroL, b0388, UniProt P0A6E1); also called SK 2, Shikimate kinase II, SKII